Olfr812: innate immunity interactions
Curated in InnateDB. Organism: Mus musculus.

Irf8 interacts with Olfr812 (physical association; Olfr812 dna). chromatin immunoprecipitation array, macrophage, ascites, PMID 21731497